Tetrachlorodibenzodioxin
Canis lupus familiaris, Comparative Toxicogenomics Database, MeSH D013749

Tetrachlorodibenzodioxin results in increased expression of mRNA:
- PTGS2 (PMID 8660662)

Tetrachlorodibenzodioxin results in increased expression of protein:
- PTGS2 (PMID 8660662)

Tetrachlorodibenzodioxin results in decreased expression of protein:
- TERT (PMID 23850740)

Interactions in context:
- [2-methyl-2H-pyrazole-3-carboxylic acid (2-methyl-4-o-tolylazophenyl)amide binds to and results in decreased activity of AHR protein] which results in decreased susceptibility to Tetrachlorodibenzodioxin (PMID 24389113)
- [salicylamide binds to and results in decreased activity of AHR protein] which results in decreased susceptibility to Tetrachlorodibenzodioxin (PMID 24389113)
- [Tetrachlorodibenzodioxin binds to and results in increased activity of AHR protein] which results in increased activity of CYP1A1 protein (PMID 24389113)
